EC 3.4.11.23: PepB aminopeptidase (BRENDA)
BRENDA pathways: glutathione metabolism
KEGG pathways: Glutathione metabolism
MetaCyc pathways: gamma-glutamyl cycle; glutathione degradation (DUG pathway)

Protein in Salmonella enterica subsp. enterica serovar Typhimurium: gene pepB [Mathew 2000]
Reaction and mechanism in Salmonella enterica subsp. enterica serovar Typhimurium: release of an N-terminal amino acid, Xaa, from a peptide or arylamide. Xaa is preferably Glu or Asp but may be other amino acids, including Leu, Met, His, Cys and Gln (residue K310 is involved in substrate specificity determination) [Mathew 2000]
Natural substrates and products in Salmonella enterica subsp. enterica serovar Typhimurium: Ala-Leu + H2O -> Ala + Leu [Mathew 2000]; Asn-Leu + H2O -> Asn + Leu [Mathew 2000]; Asp-Leu + H2O -> Asp + Leu (best substrate) [Mathew 2000]; Cys-Leu + H2O -> Cys + Leu [Mathew 2000]; Glu-Leu + H2O -> Glu + Leu [Mathew 2000]; His-Leu + H2O -> His + Leu [Mathew 2000]; Leu-Cys + H2O -> Leu + Cys [Mathew 2000]; Leu-His + H2O -> Leu + His [Mathew 2000]; Leu-Ile + H2O -> Leu + Ile [Mathew 2000]; Leu-Leu + H2O -> Leu + Leu [Mathew 2000]; Leu-Met + H2O -> Leu + Met [Mathew 2000]; Leu-Phe + H2O -> Leu + Phe [Mathew 2000]; Leu-Tyr + H2O -> Leu + Tyr [Mathew 2000]; Leu-Xaa + H2O -> Leu + Xaa (Xaa is an amino acid, substrate specificity, overview) [Mathew 2000]; Leu-Xaa + H2O -> Leu + Xaa (lower activity compared to substrate Asp-Leu) [Mathew 2000]; Met-Leu + H2O -> Met + Leu [Mathew 2000]; Ser-Leu + H2O -> Ser + Leu [Mathew 2000]; Thr-Leu + H2O -> Thr + Leu [Mathew 2000]; Xaa-peptide + H2O -> Xaa + peptide (substrate specificity, overview) [Mathew 2000]; Xaa-peptide + H2O -> Xaa + peptide (Xaa is an amino acid) [Mathew 2000]
Substrates and products in Salmonella enterica subsp. enterica serovar Typhimurium: Ala-Leu + H2O -> Ala + Leu (3% activity compared to substrate Asp-Leu) [Mathew 2000]; Asn-Leu + H2O -> Asn + Leu (23% activity compared to substrate Asp-Leu) [Mathew 2000]; Asp-Ile + H2O -> Asp + Ile (best substrate, 120% activity compared to substrate Asp-Leu) [Mathew 2000]; Asp-Leu + H2O -> Asp + Leu [Mathew 2000]; Asp-Leu-Gly + H2O -> Asp + Leu-Gly (higher activity compared to substrate Asp-Leu) [Mathew 2000]; Asp-Phe + H2O -> Asp + Phe (105% activity compared to substrate Asp-Leu) [Mathew 2000]; Asp-Xaa + H2O -> Asp + Xaa (Xaa is an amino acid, substrate specificity, overview) [Mathew 2000]; Cys-Leu + H2O -> Cys + Leu (23% activity compared to substrate Asp-Leu) [Mathew 2000]; Gln-Leu + H2O -> Gln + Leu (9% activity compared to substrate Asp-Leu) [Mathew 2000]; Glu-Leu + H2O -> Glu + Leu (74% activity compared to substrate Asp-Leu) [Mathew 2000]; His-Leu + H2O -> His + Leu (28% activity compared to substrate Asp-Leu) [Mathew 2000]; Ile-Leu + H2O -> Ile + Leu (2% activity compared to substrate Asp-Leu) [Mathew 2000]; Leu-Cys + H2O -> Leu + Cys (24% activity compared to substrate Asp-Leu) [Mathew 2000]; Leu-His + H2O -> Leu + His (9% activity compared to substrate Asp-Leu) [Mathew 2000]; Leu-Ile + H2O -> Leu + Ile (59% activity compared to substrate Asp-Leu) [Mathew 2000]; Leu-Leu + H2O -> Leu + Leu (40% activity compared to substrate Asp-Leu) [Mathew 2000]; Leu-Met + H2O -> Leu + Met (30% activity compared to substrate Asp-Leu) [Mathew 2000]; Leu-Phe + H2O -> Leu + Phe (12% activity compared to substrate Asp-Leu) [Mathew 2000]; Leu-Tyr + H2O -> Leu + Tyr (37% activity compared to substrate Asp-Leu) [Mathew 2000]; Met-Leu + H2O -> Met + Leu (30% activity compared to substrate Asp-Leu) [Mathew 2000]; Phe-Leu + H2O -> Phe + Leu (7% activity compared to substrate Asp-Leu) [Mathew 2000]; Ser-Leu + H2O -> Ser + Leu (2% activity compared to substrate Asp-Leu) [Mathew 2000]; Thr-Leu + H2O -> Thr + Leu (3% activity compared to substrate Asp-Leu) [Mathew 2000]; Trp-Leu + H2O -> Trp + Leu (4% activity compared to substrate Asp-Leu) [Mathew 2000]; Tyr-Leu + H2O -> Tyr + Leu (6% activity compared to substrate Asp-Leu) [Mathew 2000]; Val-Leu + H2O -> Val + Leu (2% activity compared to substrate Asp-Leu) [Mathew 2000]; Xaa-Gly-Gly + H2O -> Xaa + Gly-Gly (Xaa is an amino acid, substrate specificity, overview) [Mathew 2000]; Xaa-Gly-Gly + H2O -> Xaa + Gly-Gly (low activity compared to substrate Asp-Leu) [Mathew 2000]
Substrates and products in Salmonella enterica subsp. enterica serovar Typhimurium: Xaa-Leu + H2O -> Xaa + Leu (Xaa is an amino acid, substrate specificity, overview) [Mathew 2000]
Activators (+) in Salmonella enterica subsp. enterica serovar Typhimurium: divalent cations [Mathew 2000]; KCl (stimulation, optimal at 50 mM) [Mathew 2000]
Inhibitors (-) in Salmonella enterica subsp. enterica serovar Typhimurium: bestatin (complete inhibition at 1 mM, 37°C, after 20 min) [Mathew 2000]; EDTA (reversible by divalent cations) [Mathew 2000]
KM in Salmonella enterica subsp. enterica serovar Typhimurium: Km-values for diverse substrates, kinetics [Mathew 2000]; 0.5 mM for Asp-Leu-Gly (37°C, pH 8.5) [Mathew 2000]; 0.9 mM for Glu-Leu (37°C, pH 8.5) [Mathew 2000]; 4 mM for Leu-Leu (37°C, pH 8.5) [Mathew 2000]
kcat in Salmonella enterica subsp. enterica serovar Typhimurium: substrate specificity, overview [Mathew 2000]; 866 s-1 for Glu-Leu (37°C, pH 8.5) [Mathew 2000]; 918 s-1 for Leu-Leu (37°C, pH 8.5) [Mathew 2000]; 950 s-1 for Asp-Leu-Gly (37°C, pH 8.5) [Mathew 2000]
Specific activity in Salmonella enterica subsp. enterica serovar Typhimurium: substrate specificity, overview [Mathew 2000]; 190 µmol/min/mg (purified recombinant enzyme) [Mathew 2000]
Variants in Salmonella enterica subsp. enterica serovar Typhimurium: K310V (site-directed mutagenesis, more than 200fold reduction in the rate of Asp-Leu hydrolysis with no decrease in the rate of Leu-Leu hydrolysis) [Mathew 2000]; R402W (site-directed mutagenesis, reduction in the rate of Asp-Leu hydrolysis with no decrease in the rate of Leu-Leu hydrolysis) [Mathew 2000]
Subunits in Salmonella enterica subsp. enterica serovar Typhimurium: hexamer (6 * 45000, SDS-PAGE) [Mathew 2000]; hexamer (6 * 46360-46362, mass spectrometry and amino acid sequence determination) [Mathew 2000]
Molecular weight in Salmonella enterica subsp. enterica serovar Typhimurium: 45000 Da (6 * 45000, SDS-PAGE) [Mathew 2000]; 270000 Da (gel filtration) [Mathew 2000]
pH optimum in Salmonella enterica subsp. enterica serovar Typhimurium: 8.5-9.5 [Mathew 2000]
Thermal stability in Salmonella enterica subsp. enterica serovar Typhimurium: 70 °C (20 min, stable) [Mathew 2000]
Cloning in Salmonella enterica subsp. enterica serovar Typhimurium: DNA sequence determination, overexpression from plasmid, Salmonella typhimurium strain TN5179 [Mathew 2000]
Purification in Salmonella enterica subsp. enterica serovar Typhimurium: recombinant from strain TN5179 [Mathew 2000]
Names used in Salmonella enterica subsp. enterica serovar Typhimurium: PepB [Mathew 2000]

Protein in Escherichia coli: pepB (P37095) [Wang 2013]
Substrates and products in Escherichia coli: DL-beta-methoxy-alpha-amino propionamide + H2O -> O-methyl-L-serine + NH3 [Wang 2013]
Metals and ions in Escherichia coli: Ca2+ (1 mM, 121% of initial activity) [Wang 2013]; Co2+ (1 mM, 128% of initial activity) [Wang 2013]; Mg2+ (1 mM, 132% of initial activity) [Wang 2013]; Mn2+ (1 mM, 122% of initial activity) [Wang 2013]
Inhibitors (-) in Escherichia coli: Cu2+ (1 mM, 51% of initial activity) [Wang 2013]; Zn2+ (1 mM, 82% of initial activity) [Wang 2013]
KM in Escherichia coli: 13.2 mM for DL-beta-methoxy-alpha-amino propionamide (pH 9.0, 40°C) [Wang 2013]
pH optimum in Escherichia coli: 9 [Wang 2013]

Protein in Streptococcus thermophilus: studied in [Liu 2009]
Variants in Streptococcus thermophilus: gene sequence works as functional promoter [Liu 2009]
Cloning in Streptococcus thermophilus: expression in Escherichia coli [Liu 2009]
Names used in Streptococcus thermophilus: peptidase pepB [Liu 2009]

References:
[Mathew 2000] Mathew, Z.; Knox, T.M.; Miller, C.G. Salmonella enterica serovar Typhimurium peptidase B is a leucyl aminopeptidase with specificity for acidic amino acids (2000), J. Bacteriol., 182, 3383-3393.
[Liu 2009] Liu, F.; Du, L.; Du, P.; Huo, G. Possible promoter regions within the proteolytic system in Streptococcus thermophilus and their interaction with the CodY homolog (2009), FEMS Microbiol. Lett., 297, 164-172.
[Wang 2013] Wang, Z.; Liu, J.; Xu, L.; Zhang, H.; Liu, Q.; Jiao, Q. Preparation of optically active alkoxy-serines from amino-amide racemate catalyzed by Escherichia coli cells with peptidase B activity (2013), Chem. Res. Chin. Univ., 29, 95-98 .